Drug: Methyldihydromorphine (INN)
KEGG drug D12689

[Properties]
- Formula: C18H23NO3
- Exact mass: 301.1678
- Mol weight: 301.38

[Efficacy]
- Analgesic (narcotic), Opioid receptor agonist

[Targets]
- OPRM1

[Pathways of the targets]
- Neuroactive ligand-receptor interaction (hsa04080)

[Class]
- Neuropsychiatric agent
- DG01564  Opioid receptor agonist
- DG01563  mu-Opioid receptor agonist
- Analgesic
- DG01984  Opioid analgesics

[Classification]
- Drug groups > Neuropsychiatric agent > DG01564  Opioid receptor agonist > DG01563  mu-Opioid receptor agonist
- Drug groups > Analgesic > DG01984  Opioid analgesics
- Target-based classification of drugs > G Protein-coupled receptors > Rhodopsin family > Opioid > OPRM1
- Narcotics and psychotropics in Japan [br08308.html] > Narcotics by Control Act Article 2 Table 1 (76 substances)

[Cross-references]
- CAS: 509-56-8
- PubChem: 497621102
